EC 2.7.7.33, glucose-1-phosphate cytidylyltransferase (SABIO-RK enzyme)
Other names: CTP:alpha-D-glucose-1-phosphate cytidylyltransferase; CDP glucose pyrophosphorylase; cytidine diphosphoglucose pyrophosphorylase; cytidine diphosphate glucose pyrophosphorylase; cytidine diphosphate-D-glucose pyrophosphorylase; CTP:D-glucose-1-phosphate cytidylyltransferase
Class: Transferases > Transferring phosphorous-containing groups > Nucleotidyltransferases

Reactions measured:
- UTP + D-Glucose 1-phosphate <-> Diphosphate + UDPglucose
- CTP + D-Glucose 1-phosphate <-> Diphosphate + CDPglucose
- D-Glucose 1-phosphate + dTTP <-> Diphosphate + dTDPglucose